Exoc2 (MGI:MGI:1913732)
GO-CAM causal activity model. Organism: Mus musculus.

Annotated activities:
- Exoc2 acts causally upstream of or within positive regulation of exocytosis [PMID 12624092]
- Exoc2 has small GTPase binding [PMID 12624092]
Other statements:
- Exoc2 (part of exocyst) [PMID 12624092]